# ADH5
Organism: Homo sapiens
Identifier: P11766
Protein name: Alcohol dehydrogenase class-3

Regulation collected from pathway and interaction resources:
1. AR (Androgen receptor) regulates transcription of ADH5 [HTRIdb; PMID 20610535]
2. E2F4 (Transcription factor E2F4) regulates transcription of ADH5 [HTRIdb; PMID 17531812]
3. RARB (Retinoic acid receptor beta) induces transcription of ADH5 [DoRothEA-A, HTRI, HTRIdb, TRRUST, DoRothEA confidence A; PMID 1996113]
4. Binding partners, no direction known: ADH5 [BioGRID, HINT, HPRD, Lit-BM-17; PMID 12484756, 12196016, 12604204, 16605250, 24900320, 9018047, 21988832]; CHD3 [HPRD, SPIKE; PMID 16169070]

Intercellular roles and location: intracellular, transmembrane